Pathway: AMP biosynthesis via salvage pathway
Organism: Prochlorococcus marinus (strain MIT 9215)

Class: Purine metabolism

Sub-pathway: AMP from ADP
Step 1 of 1: Adenylate kinase, gene adk (P9215_18101), UniProt A8G742, EC 2.7.4.3
  AMP + ATP = 2 ADP [RHEA:12973]
  Location: Cytoplasm
  Function: Catalyzes the reversible transfer of the terminal phosphate group between ATP and AMP. Plays an important role in cellular energy homeostasis and in adenine nucleotide metabolism.
  Evidence for the pathway: by sequence model

Sub-pathway: AMP from adenine
Step 1 of 1: Adenine phosphoribosyltransferase, gene apt (P9215_14751), UniProt A8G657, EC 2.4.2.7
  AMP + diphosphate = 5-phospho-alpha-D-ribose 1-diphosphate + adenine [RHEA:16609]
  Location: Cytoplasm
  Evidence for the pathway: by sequence model
